B cells
Organism: Homo sapiens
Source: Vesiclepedia, tissue

Members (1285):
2, A2M, AARS1, ABCC1, ABCF1, ABHD14B, ABI3, ABI3BP, ACACA, ACADM, ACAT1, ACAT2, ACLY, ACO1, ACO2, ACOT7, ACSL4, ACTA2, ACTB, ACTBL2, ACTC1, ACTG1, ACTN1, ACTN4, ACTR1A, ACTR2, ACTR3, ADA, ADAM10, ADAMTS13, ADGRE5, ADK, ADPRH, ADRM1, ADSL, ADSS2, AFP, AGL, AGRN, AHCY, AHCYL1, AHNAK, AHSG, AIFM1, AK2, AKR1A1, AKR1B1, AKR7A2, ALB, ALCAM
ALDH16A1, ALDH1A1, ALDH1L1, ALDH9A1, ALDOA, ALDOC, ALOX5, ANGPTL6, ANO6, ANP32B, ANXA1, ANXA11, ANXA2, ANXA4, ANXA5, ANXA6, ANXA7, AOX1, AP1B1, AP1G1, AP2A1, AP2B1, AP3B1, AP3D1, APEH, APEX1, APOB, APOE, APRT, ARAF, ARCN1, ARF1, ARF4, ARF5, ARF6, ARHGAP17, ARHGAP4, ARHGAP5, ARHGDIA, ARHGDIB, ARHGEF1, ARPC1B, ARPC2, ARPC3, ARPC4, ARPC5, ARPC5L, ASL, ASNS, ASS1
ATG3, ATG7, ATIC, ATP1A1, ATP1A4, ATP1B1, ATP1B3, ATP2B1, ATP2B3, ATP2B4, ATP5F1A, ATP5F1B, ATP6V1A, ATP6V1B2, B2M, B3GNT5, BABAM2, BANF1, BASP1, BAX, BHMT, BIN2, BLVRA, BRK1, BSG, BST2, BTK, BUB3, BZW1, C16orf54, C1QTNF3, C3, C4A, C4B, C5, C9, CA4, CAB39, CACYBP, CAD, CADM1, CALM1, CALM2, CALM3, CAND1, CANX, CAP1, CAPG, CAPN1, CAPN2
CAPNS1, CAPZA1, CAPZA2, CAPZB, CARM1, CARMIL3, CARS1, CASP9, CAV1, CBR1, CBX3, CCDC88C, CCT2, CCT3, CCT4, CCT5, CCT6A, CCT7, CCT8, CD101, CD19, CD22, CD226, CD300A, CD302, CD37, CD4, CD40, CD44, CD46, CD47, CD48, CD53, CD55, CD58, CD59, CD63, CD70, CD74, CD79B, CD80, CD81, CD82, CD86, CD9, CDC37, CDC42, CDH23, CEMIP2, CEP152
CFAP69, CFL1, CFL2, CHADL, CHMP1B, CHMP2A, CHMP4B, CHMP5, CHMP6, CHPF2, CIB1, CKAP5, CKM, CLASP1, CLEC11A, CLIC1, CLIC2, CLIC4, CLTC, CLTCL1, CLU, CNDP2, CNOT1, CNP, COL6A1, COL6A2, COL6A3, COLEC10, COPA, COPB1, COPB2, COPG1, COPG2, COPS2, COPS3, COPS4, COPS5, COQ6, CORO1A, CORO1C, CORO7, COTL1, CP, CPNE1, CPNE3, CPNE5, CPNE8, CPOX, CR1, CR2
CRYZ, CS, CSE1L, CSK, CSNK2A1, CSNK2A2, CSNK2B, CSTB, CTPS1, CTSD, CTTNBP2, CUBN, CUL2, CUL4A, CUL4B, CXCR4, CYFIP1, CYFIP2, CYRIB, DARS1, DBI, DCTN1, DDB1, DDT, DDX1, DDX17, DDX21, DDX23, DDX39B, DDX3X, DDX5, DDX6, DECR1, DERA, DES, DGKA, DHCR7, DHX15, DHX29, DHX36, DHX9, DIABLO, DIAPH1, DIP2B, DKC1, DLG1, DLST, DNAH10, DNAJA1, DNAJA3
DNAJB6, DNAJC13, DNM1L, DNM2, DOCK10, DOCK2, DOCK6, DOCK8, DPP3, DPP4, DPP9, DPYSL2, DPYSL3, DRG1, DSP, DUT, DYNC1H1, DYNC2H1, ECH1, ECHS1, ECPAS, EEA1, EEF1A1, EEF1A1P5, EEF1A2, EEF1B2, EEF1D, EEF1E1, EEF1G, EEF2, EFR3A, EFTUD2, EHD1, EHD3, EHD4, EIF2AK2, EIF2S1, EIF2S3, EIF3A, EIF3B, EIF3C, EIF3CL, EIF3D, EIF3E, EIF3F, EIF3H, EIF3I, EIF3K, EIF3L, EIF3M
EIF4A1, EIF4A2, EIF4A3, EIF4E, EIF4G1, EIF5, EIF5A, EML2, ENO1, ENO2, ENO3, ENTPD1, EPB41, EPB41L2, EPG5, EPHB1, EPRS1, EPX, ERAP1, ESD, ESYT1, ETF1, ETFA, EVI2B, EXOC4, EXT1, EXT2, EZR, F10, F11R, F13A1, F2, F5, FAM234A, FARSA, FARSB, FAS, FASN, FAT1, FAT4, FBLN1, FCER2, FDPS, FERMT3, FGL2, FGR, FH, FKBP4, FLII, FLNA
FLNB, FLNC, FLOT1, FLOT2, FMNL1, FN1, FRYL, FSCN1, FTH1, FTO, FYN, G6PD, GALK1, GANAB, GAPDH, GARS1, GART, GBA1, GBE1, GCA, GCLC, GCN1, GCNT2, GDI1, GDI2, GFPT1, GGH, GGT1, GJB5, GLG1, GLO1, GLRX3, GLUD1, GLUD2, GMPS, GNA13, GNAI1, GNAI2, GNAI3, GNAL, GNAS, GNAT3, GNB1, GNB2, GNB3, GNE, GNG2, GNG5, GNG7, GNPDA1
GOLGA7, GOLPH3L, GOT1, GOT2, GPATCH8, GPI, GPX3, GRB2, GRHPR, GRWD1, GSN, GSR, GSTM1, GSTO1, GSTP1, GUCY1B1, GZMM, H1-2, H1-3, H1-4, H1-5, H2AC12, H2AC14, H2AC15, H2AC18, H2AC4, H2AC7, H2AJ, H2AX, H2AZ1, H2BC1, H2BC13, H2BC17, H2BC3, H2BC7, H2BC9, H3-3A, H3C11, H3C15, H4C4, HADH, HADHA, HARS1, HBA2, HBB, HCFC1, HDAC2, HEATR9, HECTD3, HGD
HGFAC, HINT1, HK1, HLA-A, HLA-B, HLA-C, HLA-DMB, HLA-DPA1, HLA-DPB1, HLA-DQA1, HLA-DQB1, HLA-DRA, HLA-DRB1, HLA-DRB3, HLA-DRB4, HLA-DRB5, HLA-E, HMGCS1, HNRNPA1, HNRNPA1L2, HNRNPA2B1, HNRNPAB, HNRNPC, HNRNPD, HNRNPF, HNRNPH1, HNRNPK, HNRNPL, HNRNPM, HNRNPR, HNRNPU, HP, HPR, HPRT1, HPX, HRNR, HSD17B10, HSD17B2, HSD17B4, HSP90AA1, HSP90AA2P, HSP90AB1, HSP90B1, HSPA13, HSPA1A, HSPA1B, HSPA1L, HSPA4, HSPA5, HSPA6
HSPA7, HSPA8, HSPA9, HSPB1, HSPBP1, HSPD1, HSPE1, HSPG2, HSPH1, HTT, HUWE1, HVCN1, HYOU1, IARS1, ICAM1, ICAM3, IDH1, IDH2, IDH3A, IGF2R, IGHA1, IGHG1, IGHG3, IGHM, IGHV3-11, IGHV3-7, IGHV4-31, IGLL5, IGSF3, IGSF8, IL10, IL4I1, ILF2, ILK, IMPA1, IMPDH2, INPP5D, INSR, IPO11, IPO4, IPO5, IPO7, IQGAP1, IQGAP2, IST1, ITGA3, ITGA4, ITGA6, ITGAL, ITGAV
ITGB1, ITGB2, ITGB3, ITGB7, ITIH2, ITIH3, ITIH4, IVD, JAK1, JUP, KALRN, KARS1, KCNMA1, KIDINS220, KIF5A, KIF5B, KIF5C, KPNA2, KPNB1, KPRP, KRT1, KRT10, KRT14, KRT15, KRT19, KRT2, KRT5, KRT6A, KRT8, KRT9, KTN1, LAMP1, LAMP2, LAMTOR2, LAMTOR3, LAP3, LARS1, LAT2, LCK, LCP1, LDB3, LDHA, LDHB, LGALS1, LGALS3BP, LIN7A, LMNB1, LNPEP, LRBA, LRP1
LRPPRC, LRRK2, LSP1, LSR, LTA4H, LTF, LUZP1, LY75, LYN, MACROH2A1, MAGEA10, MAGEA4, MAN1A1, MAP3K6, MAP4K2, MAP7D3, MAPK1, MAPK8IP3, MAPRE2, MARCKS, MARCKSL1, MARS1, MAT2A, MBLAC2, MCM2, MCM3, MCM4, MCM5, MCM6, MCTS1, MDH1, MDH2, MECOM, MELTF, MEP1A, MFGE8, MICA, MICAL1, MICB, MIF, MITD1, MMS19, MOB1A, MPHOSPH6, MPST, MRI1, MS4A1, MSN, MTAP, MTHFD1
MTIF2, MTOR, MTREX, MVD, MVP, MX1, MYBBP1A, MYH10, MYH11, MYH9, MYL12B, MYL6, MYLK, MYO18A, MYO1C, MYO1D, MYO1E, MYO1G, MZB1, NAA15, NACA, NAGK, NAMPT, NANS, NAP1L1, NAP1L4, NAPA, NAPRT, NARS1, NBEAL2, NCF1, NCF1C, NCKAP1L, NCL, NCSTN, NDRG1, NEDD4L, NEDD8, NHERF1, NIBAN1, NIPSNAP1, NIPSNAP3A, NIT2, NME1, NME2, NMT1, NOP2, NPEPPS, NPM1, NRAS
NRBP1, NSF, NT5C, NT5E, NUTF2, OAS3, OGA, OLA1, OLFML3, OSBPL8, OSTF1, OTOP3, OTUB1, OXCT1, P4HB, PA2G4, PABPC1, PAFAH1B1, PAFAH1B2, PAGE5, PAH, PAICS, PALS2, PARK7, PARP1, PARP4, PARVB, PBDC1, PBX2, PCBP1, PCDHA11, PCK2, PCNA, PDCD10, PDCD5, PDCD6, PDCD6IP, PDIA3, PDIA6, PDLIM7, PDS5A, PDXK, PEBP1, PECAM1, PEF1, PFAS, PFKL, PFKM, PFKP, PFN1
PGAM1, PGD, PGK1, PGM1, PHB1, PHGDH, PI4KA, PIK3R1, PILRA, PIP4K2A, PKM, PKP2, PLAT, PLCG1, PLCG2, PLCH2, PLEC, PLEKHG3, PLOD1, PLOD3, PLXNA1, PLXNB2, PMFBP1, PMPCA, PNN, PNP, POLR2B, POSTN, POTEF, PPA1, PPAT, PPIA, PPIB, PPID, PPP1CA, PPP1CB, PPP1CC, PPP1R7, PPP2CA, PPP2CB, PPP2R1A, PPP2R2A, PPP2R5D, PRDX1, PRDX2, PRDX3, PRDX5, PRDX6, PREP, PRF1
PRKACA, PRKAR1A, PRKAR2A, PRKCA, PRKCB, PRKDC, PRMT1, PRMT5, PRPF19, PRPF40A, PRPF8, PRPS1, PRPS1L1, PRPSAP1, PRPSAP2, PRRC1, PSAT1, PSMA1, PSMA2, PSMA3, PSMA4, PSMA5, PSMA6, PSMA7, PSMB1, PSMB2, PSMB3, PSMB4, PSMB6, PSMB8, PSMB9, PSMC1, PSMC2, PSMC3, PSMC4, PSMC5, PSMC6, PSMD1, PSMD11, PSMD12, PSMD13, PSMD14, PSMD2, PSMD3, PSMD5, PSMD6, PSMD7, PSME1, PSME2, PSME3
PSMG1, PSMG2, PTBP1, PTPN6, PTPRA, PTPRC, PTPRJ, PUM3, PWP2, PYGB, PYGL, QARS1, QSOX1, RAB10, RAB11A, RAB11B, RAB14, RAB18, RAB1A, RAB1B, RAB21, RAB2A, RAB31, RAB35, RAB4A, RAB5A, RAB5B, RAB5C, RAB6A, RAB7A, RAB8A, RAB8B, RAB9A, RAC1, RAC2, RACK1, RAD23B, RALA, RALB, RAN, RAP1A, RAP1B, RAP2B, RAP2C, RARS1, RASAL3, RASIP1, RBBP4, RCC2, RDX
RELCH, REV3L, RFTN1, RHEB, RHOA, RHOC, RHOG, RIDA, RNF213, RNF40, RNH1, RNPEP, ROCK1, RP2, RPA1, RPL10, RPL10A, RPL11, RPL12, RPL13, RPL13A, RPL14, RPL15, RPL17, RPL18, RPL18A, RPL19, RPL21, RPL22, RPL23, RPL24, RPL26, RPL26L1, RPL27, RPL27A, RPL28, RPL3, RPL30, RPL31, RPL32, RPL34, RPL35A, RPL36, RPL37A, RPL4, RPL5, RPL6, RPL7, RPL7A, RPL8
RPL9P8, RPLP0, RPLP0P6, RPLP1, RPLP2, RPS10, RPS13, RPS14, RPS15A, RPS16, RPS18, RPS19, RPS2, RPS20, RPS24, RPS25, RPS26, RPS27A, RPS28, RPS29, RPS3, RPS3A, RPS4X, RPS5, RPS6, RPS7, RPS8, RPS9, RPSA, RRAS, RRAS2, RRM2, RSU1, RTCB, RTRAF, RUVBL1, RUVBL2, S100A11, SARM1, SARS1, SART3, SCAMP2, SCAMP3, SCARB1, SCFD1, SCPEP1, SCRIB, SDCBP, SEC23B, SEC24A
SEC24C, SEC31A, SELPLG, SEMA4A, SEPTIN1, SEPTIN2, SEPTIN6, SEPTIN7, SEPTIN9, SERBP1, SERPINA7, SERPINB1, SERPINB9, SERPINC1, SERPINF1, SET, SF3A1, SF3B1, SF3B3, SFN, SFPQ, SH2D3A, SH3BGRL, SHBG, SHC1, SHMT1, SHMT2, SIPA1L3, SIT1, SLAMF1, SLAMF6, SLC12A2, SLC16A1, SLC1A4, SLC1A5, SLC25A3, SLC25A5, SLC29A1, SLC2A1, SLC2A14, SLC2A3, SLC2A5, SLC38A1, SLC3A2, SLC43A3, SLC44A1, SLC44A2, SLC7A1, SLC7A5, SMC1A
SMC3, SNAP23, SND1, SNRNP200, SNRNP40, SNRNP70, SNRPA1, SNRPD1, SNRPD2, SNRPD3, SNRPG, SNX2, SNX6, SOD1, SPG11, SPINK1, SPN, SPTAN1, SPTBN1, SRC, SRGAP2, SRI, SRM, SRP68, SSB, SSBP1, SSR4, SSRP1, ST13, STAG1, STAG2, STAT1, STIP1, STK10, STK26, STMN1, STOM, STRAP, STX4, STX7, STXBP3, SUB1, SUCLG2, SULT1A1, SVIP, SWAP70, SYK, SYNCRIP, SYNGR2, SYNJ1
TAAR5, TAGLN2, TALDO1, TARS1, TCP1, TEP1, TET1, TF, TFRC, TGFB1I1, TGFBI, THBS1, THBS4, THOC2, THOP1, TKFC, TKT, TLN1, TMC6, TMC8, TMED10, TMED9, TMEM109, TMEM156, TNFAIP2, TNFAIP3, TNFRSF8, TNIK, TNIP1, TOM1, TOP1, TOP2B, TPD52, TPI1, TPM1, TPM3, TPM4, TPP2, TPR, TRIM23, TRMT6, TSG101, TSN, TSPY1, TSPY10, TSPY3, TTLL3, TTN, TTYH3, TUBA1A
TUBA1B, TUBA1C, TUBA4A, TUBB, TUBB1, TUBB2A, TUBB2B, TUBB3, TUBB4A, TUBB4B, TUBB6, TUBB8, TUBGCP3, TUFM, TXN, TXNDC5, TYK2, U2AF1, UAP1, UBA1, UBA52, UBASH3A, UBASH3B, UBC, UBE2N, UBE2O, UBR4, UBXN1, UCHL1, UCHL3, UGDH, UGP2, ULBP1, ULBP2, UROD, USO1, USP14, USP24, USP34, USP39, USP5, USP7, USP9X, VAMP5, VAMP8, VARS1, VASP, VAT1, VCL, VCP
VDAC1, VIM, VPS13C, VPS26A, VPS28, VPS35, VPS4B, VTA1, VTN, WARS1, WAS, WASF2, WDFY4, WDR1, WDR12, XK, XPNPEP1, XPO1, XPO7, XPOT, XRCC5, XRCC6, XRN2, YBX1, YWHAB, YWHAE, YWHAG, YWHAH, YWHAQ, YWHAZ, ZBTB26, ZNF197, ZNF445, ZNF529, ZW10